Candidate Homo sapiens genes, from OCR of the figure and alias matching: IRS1, GRB2, CYP19A1

Caption: Mechanisms of leptin action in granulosa cells. The cartoon shows the signaling pathways that mediate the leptin effects on granulosa cells. Sam68 contains a domain for the RNA binding activity and it may interact with both RNA targets, as well as other proteins containing Src homology 3 (SH3) and SH2 domains through proline-rich sequences and tyrosine-phosphorylated residues, respectively. Sam68 is a scaffold protein recruited in various signal transduction pathways linking signaling pathways (PI3K and MAPK pathway) and RNA metabolism regulation. Sam68 functions are mainly regulated by phosphorylation. This tyrosine phosphorylation of Sam68 has been implicated in cell proliferation, growth as well as in differentiation processes through different mechanisms. Finally, Sam68 has been related to leptin-dependent PI3K and MAPK pathways activation, where it has been shown to be associated to Grb2, GAP and PI3K regulatory subunit in a different cellular system.
Paper: Sam68 mediates leptin signaling and action in human granulosa cells: possible role in leptin resistance in PCOS. Teresa Vilariño-García, et al. Endocr Connect. 2020 Jun;9(6):479-488. PMC7354740, F1
Pathway figure: Leptin action in granulosa cells
